Organism: Homo sapiens
Source: CollecTRI2
Regulator class: candidate transcription cofactor
Content: signed links from curated resources and from text mining of abstracts (ExTRI2); counts in brackets are statements of an increase or a decrease

Activated targets (10):
- POLI (DNA polymerase iota): ExTRI2; PMID 16514417
- AKT1 (AKT serine/threonine kinase 1): ExTRI2; PMID 34784707
- CEACAM6 (CEA cell adhesion molecule 6): ExTRI2; PMID 27449264
- FOS (Fos proto-oncogene, AP-1 transcription factor subunit): ExTRI2; PMID 27449264
- FN1 (fibronectin 1): ExTRI2 (2 up, 0 down); PMID 27449264
- ESR1 (estrogen receptor 1): ExTRI2 (2 up, 2 down); PMID 28610873, 35850772
- CDH2 (cadherin 2): ExTRI2; PMID 27449264
- IL17A (interleukin 17A): ExTRI2 (2 up, 0 down); PMID 25368387
- CYP19A1 (cytochrome P450 family 19 subfamily A member 1): ExTRI2 (4 up, 2 down); PMID 28610873, 23085504
- GJA5 (gap junction protein alpha 5): ExTRI2; PMID 19470456

Repressed targets (5):
- DNAH8 (dynein axonemal heavy chain 8): ExTRI2; PMID 32598531
- CBX1 (chromobox 1): ExTRI2; PMID 15543136
- CHD4 (chromodomain helicase DNA binding protein 4): ExTRI2; PMID 32598531
- CDH1 (cadherin 1): ExTRI2; PMID 27449264
- CYP27B1 (cytochrome P450 family 27 subfamily B member 1): ExTRI2 (0 up, 4 down); PMID 16252006, 17368181

Targets with no sign in the literature, given a positive sign by the database's default rules (2):
- KCNH1 (potassium voltage-gated channel subfamily H member 1): ExTRI2; PMID 25495694
- VDR (vitamin D receptor): ExTRI2; PMID 19776015

Regulator: BAZ1B (bromodomain adjacent to zinc finger domain 1B)
